TBL2: innate immunity interactions
Curated in InnateDB. Organism: Homo sapiens.

SUZ12 physically associates with TBL2 (physical association). anti bait coimmunoprecipitation, epithelial cell, prostate gland, PMID 24457600